# SOX4
Organism: Homo sapiens
Identifier: Q06945
Protein name: Transcription factor SOX-4

Regulation collected from pathway and interaction resources:
- IL5RA (Interleukin-5 receptor subunit alpha) activates SOX4 [NetPath, SIGNOR; PMID 11498591]
- SDCBP (Syntenin-1) activates SOX4 [HPRD, NetPath, SIGNOR; PMID 11498591]
- UBE2I (SUMO-conjugating enzyme UBC9) inhibits SOX4 [HPRD, Lit-BM-17, SPIKE, Wang; PMID 16631117]
- AR (Androgen receptor) induces transcription of SOX4 [DoRothEA-A, DoRothEA-reviews, HTRIdb, DoRothEA confidence A; PMID 17721441, 20610535]
- CEBPA (CCAAT/enhancer-binding protein alpha) represses transcription of SOX4 [PAZAR, SIGNOR, DoRothEA confidence D; PMID 24183681]
- ERG (Transcriptional regulator ERG) induces transcription of SOX4 [TRRUST, DoRothEA confidence D; PMID 24435928]
- FOSL2 (Fos-related antigen 2) induces transcription of SOX4 [ExTRI, IntAct, NTNU.Curated, DoRothEA confidence D; PMID 23482931]
- FOXP3 (Forkhead box protein P3) regulates transcription of SOX4 [HTRIdb; PMID 20554955]
- JUND (Transcription factor JunD) induces transcription of SOX4 [ExTRI, IntAct, NTNU.Curated, TRRUST, DoRothEA confidence A; PMID 23482931]
- KAT5 (Histone acetyltransferase KAT5) induces transcription of SOX4 [GOA; PMID 26291311]
- SOX4 (Transcription factor SOX-4) induces transcription of SOX4 [ExTRI, NTNU.Curated; PMID 16204320]
- SOX9 (Transcription factor SOX-9) induces transcription of SOX4 [Pavlidis2021; PMID 26525672]
- hsa-miR-204-5p targets the mRNA of SOX4 [miRTarBase, miRecords; PMID 23204229, 24984017, 28133610, 34235197, 20369013]
- hsa-miR-129 targets the mRNA of SOX4 [miR2Disease, miRTarBase, miRecords; PMID 19887623, 20331975, 31892841]
- hsa-miR-191 targets the mRNA of SOX4 [miRTarBase; PMID 20924108, 23505378]
- hsa-miR-129-3p targets the mRNA of SOX4 [miRTarBase; PMID 19887623]
- hsa-miR-1292 targets the mRNA of SOX4 [miRTarBase; PMID 23251334]
- hsa-miR-138-5p targets the mRNA of SOX4 [miRTarBase; PMID 23389731]
- hsa-miR-186-3p targets the mRNA of SOX4 [miRTarBase; PMID 33536061]
- hsa-miR-211 targets the mRNA of SOX4 [miRTarBase; PMID 26823713]
- hsa-miR-214* targets the mRNA of SOX4 [miRTarBase; PMID 34863188]
- hsa-miR-30a-5p targets the mRNA of SOX4 [miRTarBase; PMID 25201727]
- hsa-miR-335 targets the mRNA of SOX4 [miR2Disease, miRTarBase; PMID 18185580]
- hsa-miR-338 targets the mRNA of SOX4 [miRTarBase; PMID 26252944]
- hsa-miR-34a targets the mRNA of SOX4 [miRTarBase; PMID 34011046]
- hsa-miR-34c-3p targets the mRNA of SOX4 [miRTarBase; PMID 32586280]
- hsa-miR-363-3p targets the mRNA of SOX4 [miRTarBase; PMID 27084453]
- hsa-miR-92b-3p targets the mRNA of SOX4 [miRTarBase; PMID 34047469]

Intercellular roles and location: intracellular
SIGNOR pathways: Acute Myeloid Leukemia
NetPath pathways: Interleukin-5 (IL-5)